# KLHDC3
Organism: Homo sapiens
Identifier: Q9BQ90
Protein name: Kelch domain-containing protein 3

Regulation collected from pathway and interaction resources:
Binding partners, no direction known: CUL2 [HINT, IntAct; PMID 21145461, 33961781]

Intercellular roles and location: intracellular